Organism: Staphylococcus aureus (strain USA300)

Sub-pathway: GMP from XMP (L-Gln route)
Step 1 of 1: GMP synthase [glutamine-hydrolyzing], gene guaA (SAUSA300_0389), UniProt Q2FJM5, EC 6.3.5.2
  XMP + L-glutamine + ATP + H2O = GMP + L-glutamate + AMP + diphosphate + 2 H(+) [RHEA:11680]
  Function: Catalyzes the synthesis of GMP from XMP.
  Evidence for the pathway: by sequence model

Pathway: GMP biosynthesis (purine metabolism) in Staphylococcus aureus (strain USA300).
